Mammalian Wnt signaling pathway ( Mammalian Wnt signaling pathway Diagram )

Organism: Homo sapiens
Source: INOH (Pathway Commons 12) MI0033241; GO: Wnt signaling pathway (GO:0016055)

PMID: 15473860

Child pathways:
- Wnt secretory pathway (Mammal) ( Mammalian Wnt signaling pathway Diagram ) (followed by: ; ; )
- Signaling with Wnt (Mammal) ( Mammalian Wnt signaling pathway Diagram ) (followed by: ; ; )
- Signaling without Wnt (Mammal) ( Mammalian Wnt signaling pathway Diagram )

Steps in order:

Step 1: Translocation
LRP5/6 [endoplasmic reticulum] → LRP5/6 [plasma membrane (integral to plasma membrane)]
Regulated by: Mesd (boca) [endoplasmic reticulum]
Where:
  LRP5/6: any of LRP6, LRP5
PMID: 15473860, 12581525
Leads to: step 4, step 2

Step 2: Binding
Kremen [plasma membrane (integral to plasma membrane)] + Dkk [extracellular region] + LRP5/6 [plasma membrane (integral to plasma membrane)] → Dkk:LRP5/6:Kremen [plasma membrane]
Where:
  Kremen: any of KREMEN1, KREMEN2
  Dkk: any of DKK4, DKK3, DKK1, DKK2
  Dkk:LRP5/6:Kremen = complex of LRP5/6, Kremen, Dkk
PMID: 12050670, 15473860
Leads to: step 3

Step 3: Translocation
LRP5/6 [plasma membrane (integral to plasma membrane)] → LRP5/6 [endosome]
PMID: 12050670, 15473860

Step 4: Binding
Wise (IMR_0001162) [extracellular region] + LRP5/6 [plasma membrane (integral to plasma membrane)] → Wise:LRP5/6 [plasma membrane]
Where:
  Wise:LRP5/6 = complex of LRP5/6, Wise (IMR_0001162)
PMID: 15473860

Step 5: Activation
NLK [cytosol] → NLK [nucleus]
Regulated by: TAK1 [cytosol]
Where:
  NLK: any of NLK
  TAK1: any of MAP3K7
PMID: 12556497, 15473860
Leads to: step 10

Step 6: Binding
Wnt {palmitoylated} + SFRP → Wnt:SFRP
Compartment: extracellular region
Where:
  Wnt: any of WNT10A, WNT1, WNT5B, WNT7A, WNT8A, WNT11, WNT10B, WNT7B, WNT4, WNT3A, WNT3, WNT9B, WNT9A, WNT8B, WNT2B, WNT2, WNT16, WNT5A, WNT6
  SFRP: any of SFRP4, FRZB, SFRP2
  Wnt:SFRP = complex of Wnt {palmitoylated}, SFRP
PMID: 15473860, 9096311, 8824257

Step 7: Binding
Wnt {palmitoylated} [extracellular region] + HSPG [plasma membrane (integral to plasma membrane)] → Wnt:HSPG [plasma membrane]
Where:
  HSPG: any of HSPG2, SDC3, SDC4, GPC1, GPC4, CD44, SDC1, AGRN, SDC2
  Wnt:HSPG = complex of Wnt {palmitoylated}, HSPG
PMID: 15473860, 2158444

Step 8: Binding
WIF + Wnt {palmitoylated} → Wnt:WIF
Compartment: extracellular region
Where:
  WIF: any of WIF1
  Wnt:WIF = complex of WIF, Wnt {palmitoylated}
PMID: 10201374, 15473860

Step 9: Binding
beta-catenin + ICAT → beta-catenin:Chibby {form 1}
Compartment: nucleus
Where:
  beta-catenin: any of CTNNB1
  ICAT: any of CTNNBIP1
  beta-catenin:Chibby {form 1} = complex of beta-catenin, ICAT
PMID: 15473860, 10898789

Step 10: Phosphorylation reaction
TCF → TCF_p {phosphorylated}
Compartment: nucleus
Catalysed by: NLK
Where:
  TCF: any of TCF7, LEF1, TCF7L2, TCF7L1
  TCF_p: any of TCF7, LEF1, TCF7L2, TCF7L1
PMID: 12556497, 15473860, 10391247

Step 11: Binding
beta-catenin + Chibby → beta-catenin:Chibby {form 2}
Compartment: nucleus
Where:
  Chibby: any of CBY1
  beta-catenin:Chibby {form 2} = complex of Chibby, beta-catenin
PMID: 12712206, 15473860

Genes (sub-pathways included) (90): AGRN, APC, AXIN1, AXIN2, BCL9, BTRC, CBY1, CD44, CREBBP, CSNK1E, CTNNB1, CTNNBIP1, CUL1, DKK1, DKK2, DKK3, DKK4, DVL1, DVL1P1, DVL2, DVL3, EP300, FRAT1, FRAT2, FRZB, FZD1, FZD10, FZD2, FZD3, FZD4, FZD5, FZD6, FZD7, FZD8, FZD9, GPC1, GPC4, GSK3B, HSPG2, IGS_0000036, IGS_0000037, IMR_0000971, IMR_0000981, IMR_0001162, IMR_0001980, KREMEN1, KREMEN2, LEF1, LRP5, LRP6, MAP3K7, NLK, PYGO1, PYGO2, SDC1, SDC2, SDC3, SDC4, SFRP2, SFRP4, SKP1, SMAD4, SMARCA4, TCF7, TCF7L1, TCF7L2, TLE1, TLE2, TLE3, TLE4, WIF1, WNT1, WNT10A, WNT10B, WNT11, WNT16, WNT2, WNT2B, WNT3, WNT3A, WNT4, WNT5A, WNT5B, WNT6, WNT7A, WNT7B, WNT8A, WNT8B, WNT9A, WNT9B
Drosophila melanogaster genes: boca